# HMBS
Organism: Homo sapiens

Complexes listed under this subunit:
- HMBS x2 [PDB; PDB:8pnd, PDB:7ccz, PDB:5m7f, PDB:7aak, PDB:7ccx, PDB:7ccy, PDB:5m6r, PDB:7cd0]